EC 2.4.1.19: cyclomaltodextrin glucanotransferase (BRENDA) (part 15 of 18)
Reaction: Cyclizes part of a (1->4)-alpha-D-glucan chain by formation of a (1->4)-alpha-D-glucosidic bond

Thermal stability (continued):
- 60-90 °C (a chemical mixture (25% (v/v) glycerol, 10% (w/v) polyethylene glycol 400, and 0.5 mM CaCl2) is used as stabilizer to enhance the thermostability of the enzyme. The beta- and gamma-cyclodextrin glucanotransferase activities increase by 7.6- and 9.4-fold, respectively, compared with controls. The optimum temperature of enzyme activity increases from 50 to 60°C after the stabilizer application); Alkalihalobacillus pseudalcaliphilus [Zhang 2018]
- 65 °C; Niallia circulans [Abelyan 2002]
- 65 °C (ATCC 21783, stable up to); Niallia circulans [Kato 1984]
- 65 °C (purified enzyme, thermal inactivation above); Cytobacillus firmus [Moriwaki 2007]
- 65 °C (strain B-4025); Bacillus licheniformis [Abelyan 2002]
- 69 °C (5 mM CaCl2 shifts the apparent melting point from 60°C to 69°C); Anaerobranca gottschalkii [Thiemann 2004]
- 70 °C (30 min, about 50% loss of activity of wild-type enzyme, about 70% loss of activity of mutant enzymes DELTA154-160 and Y96M); Cytobacillus firmus [Lee 2003]
- 70 °C (30 min, about 90% loss of activity); Paenibacillus macerans [Jeang 2005]
- 70 °C (30 min, complete loss of activity); Bacillus subtilis [Jeang 2005]
- 70 °C (half-life 2 h, presence of 5 mM Ca2+); Alkalihalobacillus pseudalcaliphilus [Kitayska 2011]
- 70 °C (in presence of 20 mM Ca2+, stable up to); Bacillus sp. (in: Bacteria) [Sian 2004]
- 70 °C (pH 6.0, 30 min, native enzyme is completely inactivated. Immobilized and crosslinked imprinted CGTase shows about 50% loss of activity); Paenibacillus sp. [Kaulpiboon 2007]
- 70 °C (pH 6.0, 30 min, native enzyme shows about 50% loss of activity. Immobilized and crosslinked imprinted CGTase show about 15% loss of activity); Paenibacillus macerans [Kaulpiboon 2007]
- 70 °C (pH 6.0, 30°C, 10% loss of activity); Bacillus sp. (in: Bacteria) [Rahman 2006]
- 70 °C (stable below); Bacillus sp. (in: Bacteria) [Cao 2005]
- 70-80 °C (does not lose activity by heat treatment for 10 min at 70-75°C, pH 5.5-9.5 in presence of CaCl2, loses half of the activity by heating at 80°C for 10 min); Weizmannia coagulans [Akimaru 1991]
- 70-80 °C (strain BIO-13m); Weizmannia coagulans [Abelyan 2002]
- 71 °C (melting temperature); Bacillus sp. G-825-6 [Sonnendecker 2019a]
- 75 °C; Geobacillus stearothermophilus [Abelyan 2002]
- 75 °C (glycerol, sorbitol and sucrose effected thermostability, thermostability increases in 1,4-dioxane and n-octane, retains 81% of its initial activity after incubation for 90 min); Geobacillus stearothermophilus [Ahn 1991]
- 75 °C (strain B-4018); Niallia circulans [Abelyan 2002]
- 76 °C (pH 6.0, 30 min, 50% loss of activity); Bacillus sp. (in: Bacteria) [Sian 2004]
- 80 °C (15 min at 80°C, after incubation for 12 h reactivation to a little restactivity); Klebsiella oxytoca [Bender 1977]
- 80 °C (pH 6.0, 30 min, 86% loss of activity); Bacillus sp. (in: Bacteria) [Sian 2004]
- 80-110 °C; Thermoactinomyces vulgaris [Abelyan 2002]
- 80-110 °C (above 80°C activity increases by heat treatment, enzyme is irreversibly unfolded above 110°C); Thermococcus sp. [Yamamoto 1999]
- 85 °C (purified enzyme, half-life is 142 min); Pyrococcus furiosus [Lee 2007]
- 85 °C (strain B-3103); Alkalihalobacillus alcalophilus [Abelyan 2002]
- 85-100 °C (extreme thermostability with addition of Ca2+, no loss of activity after 80 min at 85°C, half-life of 20 min at 100°C, recombinant enzyme half-life of 40 min at 100°C); Thermococcus kodakarensis [Rashid 2002]
- 88 °C (melting temperature); Geobacillus stearothermophilus [Sonnendecker 2019a]
- 90 °C (purified enzyme, half-life is 85 min); Pyrococcus furiosus [Lee 2007]
- 90 °C (retains 100% cyclization activity after 2 h); Thermoanaerobacterium thermosulfurigenes [Tonkova 1998]
- 95 °C (purified enzyme, half-life is 46 min); Pyrococcus furiosus [Lee 2007]

Stability:
- ATCC 2178, exceptionally stable; Niallia circulans [Maekelae 1988]
- Ca2+ stabilizes against thermal inactivation, 5 mM CaCl2 shifts the apparent melting point from 60°C to 69°C; Anaerobranca gottschalkii [Thiemann 2004]
- Ca2+, 20 mM, increases thermal stability; Bacillus sp. (in: Bacteria) [Sian 2004]
- cell membrane-immobilized purified enzyme retains, after 240 h repeated batch cultivation, 1.3-2.3fold increase of the CGTase yield compared to free cells at the end of the process, overview; Alkalihalobacillus pseudalcaliphilus [Atanasova 2009]
- cross-linked enzyme crystals are slightly more resistant to 2-butanol and acetonitrile than DMSO. In 15% solution of 2-butanol, over 100% of the activity is retained in CGTase-cross-linking enzyme crystals while 28% of the activity remains in the case of soluble CGTase; Paenibacillus macerans [Kim 2003]
- enzyme immobilized on alginate shows a high operational stability by retaining almost 75% of the initial activity after seventh use; Paenibacillus macerans [Arya 2006]
- enzyme stability is greatly enhanced with sorbitol; Salipaludibacillus agaradhaerens [Martins 2003]
- high substrate concentrations stabilize against thermal inactivation; Anaerobranca gottschalkii [Thiemann 2004]
- immobilization in strongly hydrophilic microenvironment markedly enhances conformational stability in a wide temperature and pH range; Paenibacillus macerans [Ivony 1983]
- more than 80% of the initial immobilized and crosslinked imprinted CGTase activity is retained for up to five cycles of synthesis reactions; Paenibacillus macerans, Paenibacillus sp. [Kaulpiboon 2007]
- not inactivated by 2 M guanidium chloride; Weizmannia coagulans [Akimaru 1991]
- prolonged digestion with trypsin does not affect the catalytic properties; Paenibacillus macerans [Stavn 1979]
- relatively stable to Hg2+; Bacillus sp. (in: Bacteria) [Fujita 1990, Tonkova 1998]
- SDS, 1%, only 7% of the activity of soluble enzyme activity remains, cross-linked enzyme crystals exhibit strong activity; Paenibacillus macerans [Kim 2003]
- the dextran (MW 47000)-conjugated form of the enzyme retains about 70.28% of the original specific catalytic activity exhibited by the native enzyme; Bacillus cereus [Abdel-Naby 2015]
- the immobilized and CD8-crosslinked imprinted CGTase shows 15% higher stability in phosphate buffer containing up to 50% ethanol or cyclohexane compared to the native enzyme; Paenibacillus macerans [Kaulpiboon 2007]
- the immobilized and CD8-crosslinked imprinted CGTase shows 30% higher stability in phosphate buffer containing up to 50% ethanol or cyclohexane compared to the native enzyme; Paenibacillus sp. [Kaulpiboon 2007]
- the operational half-life of the packed-bed enzyme reactor (enzyme immobilized onto a cation exchanger by ionic interaction, poly-lysine fused immobilization) is estimated 12 days at 25°C and pH 6.0; Paenibacillus macerans [Rha 2005]
- the temperature stability of the immobilized and crosslinked imprinted CGTase at 60°C is considerably higher than that of the native enzyme; Paenibacillus macerans, Paenibacillus sp. [Kaulpiboon 2007]
- thermostability at 60°C and pH 7 reveals that the enzyme adsorbed on ionic supports is slightly less stable than the CNBr-agarose immobilized enzyme. The enzyme immobilized on Eupergit presents a very similar stability to this preparation while the glyoxyl-agarose is much more stable than any other preparation (by around a 15-fold factor) the glyoxyl-agarose immobilized enzyme is much more stable than any other preparation in presence of ethanol; Niallia circulans [Ferrarotti 2006]

Storage:
- -20°C, 0.05 M Tris-HCl, pH 7.0 or sodium acetate buffer, pH 6.5 for at least 6 months without loss of activity; Weizmannia coagulans [Akimaru 1991]
- 4°C, pH 5.0-10.0, does not lose activity for 1 month; Weizmannia coagulans [Akimaru 1991]
- three-months storage of enzyme at 4°C and illuminated with white, linearly polarized light does not reduce the enhanced enzyme activity; Thermoanaerobacter sp. [Fiedorowicz 2009]

Organic solvents:
- 2-propanol (stable in presence, but not active, relative residual activity 96%); Paenibacillus macerans [Doukyu 2003]
- 2-propanol (stable in presence, relative residual activity 82%); Paenibacillus illinoisensis [Doukyu 2003]
- benzene (relative residual activity 88%); Paenibacillus illinoisensis [Doukyu 2003]
- benzene (relative residual activity 92%); Paenibacillus macerans [Doukyu 2003]
- chloroform (stable in presence); Paenibacillus illinoisensis [Doukyu 2003]
- chloroform (stable in presence, but not active); Paenibacillus macerans [Doukyu 2003]
- cyclohexane (relative residual activity 88%); Paenibacillus illinoisensis [Doukyu 2003]
- cyclohexane (relative residual activity 91%); Paenibacillus macerans [Doukyu 2003]
- decane (decane, nonane, stable in presence); Paenibacillus illinoisensis [Doukyu 2003]
- diphenyl ether (diphenyl ether, 90% activity in presence); Paenibacillus illinoisensis [Doukyu 2003]
- dodecane (stable in presence); Paenibacillus illinoisensis [Doukyu 2003]
- Ethanol (stable in presence, but not active, relative residual activity 99%); Paenibacillus macerans [Doukyu 2003]
- Ethanol (stable in presence, relative residual activity 84%); Paenibacillus illinoisensis [Doukyu 2003]
- hexane (n-hexane, relative residual activity 84%); Paenibacillus illinoisensis [Doukyu 2003]
- hexane (n-hexane, relative residual activity 90%); Paenibacillus macerans [Doukyu 2003]
- Methanol (stable in presence, but not active, relative residual activity 98%); Paenibacillus macerans [Doukyu 2003]
- Methanol (stable in presence, relative residual activity 102%); Paenibacillus illinoisensis [Doukyu 2003]
- nonane (decane, nonane, stable in presence); Paenibacillus illinoisensis [Doukyu 2003]
- octane (n-octane, 90% activity in presence); Paenibacillus illinoisensis [Doukyu 2003]
- p-xylene (p-xylene, relative residual activity 100%); Paenibacillus macerans [Doukyu 2003]
- sodium dodecyl sulfate (not inactivated by 0.2%); Weizmannia coagulans [Akimaru 1991]
- toluene (relative residual activity 100%); Paenibacillus macerans [Doukyu 2003]
- toluene (relative residual activity 102%); Paenibacillus illinoisensis [Doukyu 2003]
- urea (not inactivated by 8 M); Weizmannia coagulans [Akimaru 1991]

Crystal structure:
- crystals soaked with maltose; Geobacillus stearothermophilus [Nakamura 1994]
- hanging drop vapor diffusion technique. Cross-linked enzyme crystals can be useful biocatalysts because they are stable at elevated temperature, in organic solvents, and in the presence of enzyme inactivation surfactant. They also maintain their activity against protein-digesting enzyme; Paenibacillus macerans [Kim 2003]
- hanging-drop vapour-diffusion method at 293 K. X-ray diffraction data are collected to 2.2 A. The crystal belongs to space group R3, with unit-cell parameters a = b = 211.6, c = 52.7 A; Evansella clarkii [Akita 2004]
- hanging-drop vapour-diffusion method, crystal structure of native and acarbose-complexed mutant CGTase F283L and F283Y; Bacillus sp. (in: Bacteria) [Kanai 2004]
- mutant Y167H, hanging drop vapor diffusion method, using 15% (w/v) PEG 4000, 0.05 M Tris-HCl, 0.1 M sodium acetate buffer, 25 mM Na2HPO4, 150 mM NaCl, 10 mM imidazole pH 8.5; Paenibacillus macerans [Yue 2013]
- mutant Y195I, hanging drop vapor diffusion method, using 0.2 M sodium acetate trihydrate, 0.1 M Tris hydrochloride pH 9.0, 30% (w/v) polyethylene glycol 4000, at 22°C; Paenibacillus macerans [Xie 2014]
- purified recombinant mutant S77P CGTase in 10 mM sodium acetate, pH 5.5, large crystals from 17-20%-saturated ammonium sulfate at room temperature in 100 mM HEPES, pH 7.6, or 100 mM HEPES, pH 7.8, or 100 mM Tris/HCl, pH 8.0, like the wild-type enzyme, crystals are soaked in 25% v/v glycerol and directly flash-cooled, or soaked in 2% w/v acarbose, 4% w/v maltohexaose and 25% glycerol in 20% saturated ammonium sulfate for 25 min followed by flash-cooling, X-ray diffraction structure determination and analysis at 1.6 A resolution; Thermoanaerobacterium thermosulfurigenes [Kelly 2008a]
- strain 1011; Bacillus sp. (in: Bacteria) [Nakamura 1994]

Cloning:
- ATCC21783 expressed in Bacillus subtilis; Niallia circulans [Tonkova 1998]
- cgtA gene cloned and expressed in Escherichia coli JM109; Thermococcus sp. [Yamamoto 1999]
- cgtA sequenced; Bacillus licheniformis [Fujiwara 1992b, Tonkova 1998]
- cloned and expressed in Escherichia coli; Bacillus ohbensis [Tonkova 1998]
- cloned and overexpressed in Bacillus subtilis; Paenibacillus macerans [Akimaru 1991]
- cloned and overexpressed in Escherichia coli; Paenibacillus macerans [Jeang 1999]
- coexpression of folding accessory proteins for production of active cyclodextrin glycosyltransferase in Escherichia coli. The optimal coexpression partner, human peptidyl-prolyl cis-trans isomerase, is applied to fed-batch cultures of recombinant Escherichia coli in an attempt to develop an industrialy viable process; Paenibacillus macerans [Kim 2005]
- DNA and amino acid sequence determination and analysis, expression in Escherichia coli strain JM109; Paenibacillus sp. [Charoensakdi 2007]
- DNA and amino acid sequence determination and analysis, phylogenetic tree; Paenibacillus macerans, Paenibacillus graminis [Vollu 2008]
- expressed as inclusion body in recombinant Escherichia coli. The refolding yield of CGTase is enhanced by 71% by the immobilized poly-arginine fused minichaperone (MiniELR10) compared with a conventional refolding method. Minichaperone immobilized by poly-arginine fusion could assist refolding of heterologous proteins expressed as inclusion body; Paenibacillus macerans [Kim 2006]
- expressed in Bacillus subtilis strain WB600; Niallia circulans [Huang 2014]
- expressed in Escherichia coli; Bacillus sp. (in: Bacteria) [Koo 2015]
- expressed in Escherichia coli BL21(DE3) cells; Paenibacillus macerans, uncultured Carboxydocella sp., Bacillus sp. (in: Bacteria), Paenibacillus illinoisensis, Bacillus sp. N-227, Geobacillus stearothermophilus, Bacillus sp. G-825-6, Paenibacillus barengoltzii [Han 2013b, Ara 2015, Chen 2015, Song 2014, Lee 2013, Wang 2017, Li 2017a, Han 2020, Sonnendecker 2019a, Han 2017, Sonnendecker 2017, Sonnendecker 2019b, Castillo 2018]
- expressed in Escherichia coli BL21(DE3) cells xw-6-66; Paenibacillus sp. [Li 2017b]
- expressed in Escherichia coli JM109 cells; Niallia circulans [Li 2016b, Huang 2016]
- expressed in in Bacillus subtilis strain WB600; Niallia circulans [Li 2016a]
- expressed in Komagataella phaffii; Alkalihalobacillus pseudalcaliphilus [Zhang 2017, Zhang 2018]
- expression in Bacillus subtilis KN2; Bacillus sp. (in: Bacteria) [Hirano 2005]
- expression in Escherichia coli; Evansella clarkii, Anaerobranca gottschalkii, Paenibacillus macerans, Niallia circulans, Bacillus sp. (in: Bacteria), Haloferax mediterranei [Akita 2004, Thiemann 2004, Rimphanitchayakit 2005, Rahman 2006, Costa 2012, Li 2010b, Bautista 2012, Goh 2012a]
- expression in Escherichia coli strain BL21(DE3), glycine, as a medium supplement, can enhance the extracellular secretion of recombinant alpha-CGTase by 11fold. Glycine supplementation exerts impaired cell growth inhibiting an increased enzyme production, but Ca2+ can remedy cell growth inhibition induced by glycine, thereby leading to further increase in the glycine-enhanced extracellular secretion of recombinant alpha-CGTase, effects on the bacterial cell membrane permeability, overview; Paenibacillus macerans [Li 2009b]
- expression in Saccharomyces cerevisiae strain EBY100, subcloning in Escherichia coli strain DH5 alpha; Saccharomyces cerevisiae [Shim 2007]
- expression of cyclodextrin glycosyltransferase gene fused with thioredoxin, hexa-histidine and S-protein at the N-terminus and a proline-rich peptide at the C-terminus, in Escherichia coli; Paenibacillus sp. [Kaulpiboon 2010b]
- expression of His-tagged wild-type and mutant enzymes in Escherichia coli strain BL21(DE3); Paenibacillus macerans [Li 2009a]
- expression of the enzyme in Escherichia coli strain DH5alpha; Niallia circulans [Costa 2009]
- expression of wild-type and mutant enzymes in Bacillus subtilis strain DB104A; Niallia circulans [Kelly 2008b]
- expression of wild-type and mutant enzymes in Bacillus subtilis strain DB104A, subcloning in Escherichia coli strain MC1061; Thermoanaerobacterium thermosulfurigenes [Kelly 2008a]
- gene cgt, expression in Escherichia coli strain JM109 and K12 N3406, enzyme secretion, batch fermentation method optimization via medium improvement, overview; Bacillus sp. (in: Bacteria) [Lo 2009]
- gene cgtase, DNA and amino acid sequence determination and analysis, expression in Escherichia coli periplasmic fraction in different strains at low amounts, overview; Paenibacillus pabuli [Jemli 2008]
- gene cloned in Escherichia coli; Geobacillus stearothermophilus [Chung 1998]
- gene coding for I transferred to a Bacillus host; Thermoanaerobacter sp. [Norman 1992]
- gene pfcgt, DNA and amino acid sequence determination and analysis, phylogenetic analysis, expression in Escherichia coli; Pyrococcus furiosus [Lee 2007]
- gene sequencing of 16S rRNA; Thermococcus sp. [Tachibana 1999]
- isolation of alkaliphilic Bacillus strains and determination of their phylogenetic and phenotypic characteristics, overview; Bacillus sp. (in: Bacteria) [Atanasova 2008]
- M5a1 cloned and expressed; Klebsiella oxytoca [Fujiwara 1992b]
- mutant enzyme Y93F is expressed in Escherichia coli BL21(DE3) cells; Bacillus sp. (in: Bacteria) [Rostinawati 2015]

References:
[Bender 1977] Bender, H. Cyclodextrin glucanotransferase from Klebsiella pneumoniae. 1. Formation, purification and properties of the enzyme from Klebsiella pneumoniae M 5 al (1977), Arch. Microbiol., 111, 271-282.
[Stavn 1979] Stavn, A.; Granum, P.E. Purification and physiocochemical properties of an extra-cellular cycloamylose (cyclodextrin) glucanotransferase from Bacillus macerans (1979), Carbohydr. Res., 75, 243-250.
[Ivony 1983] Ivony, K.; Szajani, B.; Seres, G. Immobilization of starch-degrading enzymes. I. A comparative study on soluble and immobilized cyclodextrin glycosyltransferase (1983), J. Appl. Biochem., 5, 158-164.
[Kato 1984] Kato, T.; Horikoshi, K. Immobilzed cyclomaltodextrin glucanotransferase of an alkalophilic Bacillus sp. No. 38-2 (1984), Biotechnol. Bioeng., 26, 595-598.
[Maekelae 1988] Maekelae, M.; Mattsson, P.; Schinina, M.E.; Korpela, T. Purification and properties of cyclomaltodextrin glucanotransferase from an alkalophilic Bacillus (1988), Biotechnol. Appl. Biochem., 10, 414-427.
[Fujita 1990] Fujita, Y.; Tsubouchi, H.; Inagi, Y.; Tomita, K.; Ozaki, A.; Nakanishi, K. Purification and properties of cyclodextrin glycosyltransferase from Bacillus sp. AL-6 (1990), J. Ferment. Bioeng., 70, 150-154.
[Ahn 1991] Ahn, J.H.; Hwang, J.B.; Kim, S.H. Effect of various additives and solvents on thermostability of cyclodextrin glucanotransferase from Bacillus stearothermophilus (1991), Sanop Misaengmul Hakhoechi, 19, 368-371.
[Akimaru 1991] Akimaru, K.; Yagi, T.; Yamamoto, S. Purification and properties of Bacillus coagulans cyclomaltodextrin glucanotransferase (1991), J. Ferment. Bioeng., 71, 322-328.
[Fujiwara 1992b] Fujiwara, S.; Kakihara, H.; Woo, K.B.; Lejeune, A.; Kanemoto, M.; Sakaguchi, K.; Imanaka, T. Cyclization characteristics of cyclodextrin glucanotransferase are conferred by the NH2-terminal region of the enzyme (1992), Appl. Environ. Microbiol., 58, 4016-4025.
[Norman 1992] Norman, B.E.; Joergensen, S.T. Thermoanaerobacter sp. CGTase. Its properties and application (1992), Denpun Kagaku, 39, 101-108.
[Nakamura 1994] Nakamura, A.; Haga, K.; Yamane, K. Four aromatic residues in the active center of cyclodextrin glucanotransferase from alkalophilic Bacillus sp. 1011: effects of replacements on substrate binding and cyclization characteristics (1994), Biochemistry, 33, 9929-9936.
[Chung 1998] Chung, H.C.; Yoon, S.H.; Lee, M.J.; Kim, M.J.; Kweon, K.S.; Lee, I.W.; Kim, J.W.; Oh, B.H.; Lee, H.S.; Spiridonova, V.A.; Park, K.H. Characterization of a thermostable cyclodextrin glucanotransferase isolated from Bacillus stearothermophilus ET1 (1998), J. Agric. Food Chem., 46, 952-959.
[Tonkova 1998] Tonkova, A. Bacterial cyclodextrin glucanotransferase (1998), Enzyme Microb. Technol., 22, 678-686.
[Jeang 1999] Jeang, C.L.; Wung, C.H.; Chang, B.Y.; Yeh, S.S.; Lour, D.W. Characterization of the Bacillus macerans cyclodextrin glucanotransferase overexpressed in Escherichia coli (1999), Proc. Natl. Sci. Counc. Repub. China B, 23, 62-68.
[Tachibana 1999] Tachibana, Y.; Kuramura, A.; Shirasaka, N.; Suzuki, Y.; Yamamoto, T.; Fujiwara, S.; Takagi, M.; Imanaka, T. Purification and characterization of an extremely thermostable cyclomaltodextrin glucanotransferase from a newly isolated hyperthermophilic archaeon, a Thermococcus sp (1999), Appl. Environ. Microbiol., 65, 1991-1997.
[Yamamoto 1999] Yamamoto, T.; Shiraki, K.; Fujiwara, S.; Takagi, M.; Fukui, K.; Imanaka, T. In vitro heat effect on functional and conformational changes of cyclodextrin glucanotransferase from hyperthermophilic archaea (1999), Biochem. Biophys. Res. Commun., 265, 57-61.
[Abelyan 2002] Abelyan, V.A.; Balayan, A.M.; Manukyan, L.S.; Afyan, K.B.; Meliksetyan, V.S.; Andreasyan, N.A.; Markosyan, A.A. Characteristics of cyclodextrin production using cyclodextrin glucanotransferases from various groups of microorganisms (2002), Appl. Biochem. Microbiol., 38, 616-624.
[Rashid 2002] Rashid, N.; Cornista, J.; Ezaki, S.; Fukui, T.; Atomi, H.; Imanaka, T. Characterization of an archaeal cyclodextrin glucanotransferase with a novel C-terminal domain (2002), J. Bacteriol., 184, 777-784.
[Doukyu 2003] Doukyu, N.; Kuwahara, H.; Aono, R. Isolation of Paenibacillus illinoisensis that produces cyclodextrin glucanotransferase resistant to organic solvents (2003), Biosci. Biotechnol. Biochem., 67, 334-340.
[Akita 2004] Akita, M.; Hatada, Y.; Hidaka, Y.; Ohta, Y.; Takada, M.; Nakagawa, Y.; Ogawa, K.; Nakakuki, T.; Ito, S.; Horikoshi, K. Crystallization and preliminary X-ray study of gamma-type cyclodextrin glycosyltransferase from Bacillus clarkii (2004), Acta Crystallogr. Sect. D, 60, 586-587.
[Hirano 2005] Hirano, K.; Ishihara, T.; Ogasawara, S.; Maeda, H.; Abe, K.; Nakajima, T.; Yamagata, Y. Molecular cloning and characterization of a novel gamma-CGTase from alkalophilic Bacillus sp. (2005), Appl. Microbiol. Biotechnol., 70, 193-201.
[Thiemann 2004] Thiemann, V.; Donges, C.; Prowe, S.G.; Sterner, R.; Antranikian, G. Characterisation of a thermoalkali-stable cyclodextrin glycosyltransferase from the anaerobic thermoalkaliphilic bacterium Anaerobranca gottschalkii (2004), Arch. Microbiol., 182, 226-235.
[Rimphanitchayakit 2005] Rimphanitchayakit, V.; Tonozuka, T.; Sakano, Y. Construction of chimeric cyclodextrin glucanotransferases from Bacillus circulans A11 and Paenibacillus macerans IAM1243 and analysis of their product specificity (2005), Carbohydr. Res., 340, 2279-2289.
[Martins 2003] Martins, R.F.; Hatti-Kaul, R. Bacillus agaradhaerens LS-3C cyclodextrin glycosyltransferase: activity and stability features (2003), Enzyme Microb. Technol., 33, 819-827.
[Cao 2005] Cao, X.; Jin, Z.; Wang, X.; Chen, F. A novel cyclodextrin glycosyltransferase from an alkalophilic Bacillus species: purification and characterization (2005), Food Res. Int., 38, 309-314.
[Lee 2003] Lee, K.W.; Shin, H.D.; Lee, Y.H. Catalytic function and affinity purification of site-directed mutant beta-cyclodextrin glucanotransferase from alkalophilic Bacillus firmus var. alkalophilus (2003), J. Mol. Catal. B, 26, 157-165.
[Kim 2003] Kim, W.; Chae, H.; Park, C.; Lee, K. Stability and activity of crosslinking enzyme crystals of cyclodextrin glucanotransferase isolated from Bacillus macerans (2003), J. Mol. Catal. B, 26, 287-292.
[Sian 2004] Sian, H.K.; Said, M.; Hassan, O.; Kamaruddin, K.; Ismail, A.F.; Rahman, R.A.; Mahmood, N.A.N.; Illias, R.M. Purification and characterization of cyclodextrin glucanotransferase from alkalophilic Bacillus sp. G1 (2004), Proc. Biochem., 40, 1101-1111.
[Kim 2005] Kim, S.G.; Kweon, D.H.; Lee, D.H.; Park, Y.C.; Seo, J.H. Coexpression of folding accessory proteins for production of active cyclodextrin glycosyltransferase of Bacillus macerans in recombinant Escherichia coli (2005), Protein Expr. Purif., 41, 426-432.
[Kanai 2004] Kanai, R.; Haga, K.; Akiba, T.; Yamane, K.; Harata, K. Role of Phe283 in enzymatic reaction of cyclodextrin glycosyltransferase from alkalophilic Bacillus sp.1011: Substrate binding and arrangement of the catalytic site (2004), Protein Sci., 13, 457-465.
[Ferrarotti 2006] Ferrarotti, S.A.; Bolivar, J.M.; Mateo, C.; Wilson, L.; Guisan, J.M.; Fernandez-Lafuente, R. Immobilization and stabilization of a cyclodextrin glycosyltransferase by covalent attachment on highly activated glyoxyl-agarose supports (2006), Biotechnol. Prog., 22, 1140-1145.
[Kim 2006] Kim, S.; Kim, J.; Yu, H.; Lee, D.; Kweon, D.; Seo, J. Application of poly-arginine fused minichaperone to renaturation of cyclodextrin glycosyltransferase expressed in recombinant Escherichia coli (2006), Enzyme Microb. Technol., 39, 459-465.
[Arya 2006] Arya, S.K.; Srivastava, S.K. Kinetics of immobilized cyclodextrin gluconotransferase produced by Bacillus macerans ATCC 8244 (2006), Enzyme Microb. Technol., 39, 507-510.
[Rahman 2006] Rahman, K.; Illias, R.M.; Hassan, O.; Mahmood, N.A.; Rashid, N.A. Molecular cloning of a cyclodextrin glucanotransferase gene from alkalophilic Bacillus sp. TS1-1 and characterization of the recombinant enzyme (2006), Enzyme Microb. Technol., 39, 74-84.
[Kaulpiboon 2007] Kaulpiboon, J.; Pongsawasdi, P.; Zimmermann, W. Molecular imprinting of cyclodextrin glycosyltransferases from Paenibacillus sp. A11 and Bacillus macerans with gamma-cyclodextrin (2007), FEBS J., 274, 1001-1010.
[Jeang 2005] Jeang, C.L.; Lin, D.G.; Hsieh, S.H. Characterization of cyclodextrin glycosyltransferase of the same gene expressed from Bacillus macerans, Bacillus subtilis, and Escherichia coli (2005), J. Agric. Food Chem., 53, 6301-6304.
[Rha 2005] Rha, C.; Lee, D.; Kim, S.; Min, W.; Byun, S.; Kweon, D.; Han, N.S.; Seo, J. Production of cyclodextrin by poly-lysine fused Bacillus macerans cyclodextrin glycosyltransferase immobilized on cation exchanger (2005), J. Mol. Catal. B, 34, 39-43.
[Atanasova 2008] Atanasova, N.; Petrova, P.; Ivanova, V.; Yankov, D.; Vassileva, A.; Tonkova, A. Isolation of novel alkaliphilic Bacillus strains for cyclodextrin glucanotransferase production (2008), Appl. Biochem. Biotechnol., 149, 155-167.
[Kelly 2008a] Kelly, R.M.; Leemhuis, H.; Rozeboom, H.J.; van Oosterwijk, N.; Dijkstra, B.W.; Dijkhuizen, L. Elimination of competing hydrolysis and coupling side reactions of a cyclodextrin glucanotransferase by directed evolution (2008), Biochem. J., 413, 517-525.
[Vollu 2008] Vollu, R.E.; da Mota, F.F.; Gomes, E.A.; Seldin, L. Cyclodextrin production and genetic characterization of cyclodextrin glucanotranferase of Paenibacillus graminis (2008), Biotechnol. Lett., 30, 929-935.
[Lee 2007] Lee, M.H.; Yang, S.J.; Kim, J.W.; Lee, H.S.; Kim, J.W.; Park, K.H. Characterization of a thermostable cyclodextrin glucanotransferase from Pyrococcus furiosus DSM3638 (2007), Extremophiles, 11, 537-541.
[Shim 2007] Shim, J.H.; Seo, N.S.; Roh, S.A.; Kim, J.W.; Cha, H.; Park, K.H. Improved bread-baking process using Saccharomyces cerevisiae displayed with engineered cyclodextrin glucanotransferase (2007), J. Agric. Food Chem., 55, 4735-4740.
[Charoensakdi 2007] Charoensakdi, R.; Murakami, S.; Aoki, K.; Rimphanitchayakit, V.; Limpaseni, T. Cloning and expression of cyclodextrin glycosyltransferase gene from Paenibacillus sp. T16 isolated from hot spring soil in northern Thailand (2007), J. Biochem. Mol. Biol., 40, 333-340.
[Kelly 2008b] Kelly, R.M.; Leemhuis, H.; Gaetjen, L.; Dijkhuizen, L. Evolution toward small molecule inhibitor resistance affects native enzyme function and stability, generating acarbose-insensitive cyclodextrin glucanotransferase variants (2008), J. Biol. Chem., 283, 10727-10734.
[Jemli 2008] Jemli, S.; Ben Messaoud, E.; Ben Mabrouk, S.; Bejar, S. The cyclodextrin glycosyltransferase of Paenibacillus pabuli US132 strain: molecular characterization and overproduction of the recombinant enzyme (2008), J. Biomed. Biotechnol., 2008, 692573.
[Moriwaki 2007] Moriwaki, C.; Costa, G.L.; Pazzetto, R.; Zanin, G.M.; Moraes, F.F.; Portilho, M.; Matioli, G. Production and characterization of a new cyclodextrin glycosyltransferase from Bacillus firmus isolated from Brazilian soil (2007), Process Biochem., 42, 1384-1390.
[Li 2009a] Li, Z.; Zhang, J.; Wang, M.; Gu, Z.; Du, G.; Li, J.; Wu, J.; Chen, J. Mutations at subsite -3 in cyclodextrin glycosyltransferase from Paenibacillus macerans enhancing alpha-cyclodextrin specificity (2009), Appl. Microbiol. Biotechnol., 83, 483-490.
[Atanasova 2009] Atanasova, N.; Kitayska, T.; Yankov, D.; Safarikova, M.; Tonkova, A. Cyclodextrin glucanotransferase production by cell biocatalysts of alkaliphilic bacilli (2009), Biochem. Eng. J., 46, 278-285.
[Fiedorowicz 2009] Fiedorowicz, M.; Khachatryan, G.; Konieczna-Molenda, A.; Tomasik, P. Formation of cyclodextrins with cyclodextrin glucosyltransferase stimulated with polarized light (2009), Biotechnol. Prog., 25, 147-150.
[Lo 2009] Lo, P.; Tan, C.; Hassan, O.; Ahmad, A.; Mahadi, N.; Illias, R. Improvement of excretory overexpression for Bacillus sp. G1 cyclodextrin glucanotransferase (CGTase) in recombinant Escherichia coli through medium optimization (2009), Biotechnology, 8, 184-193.
[Costa 2009] Costa, H.; del Canto, S.; Ferrarotti, S.; de Jimenez Bonino, M.B. Structure-function relationship in cyclodextrin glycosyltransferase from Bacillus circulans DF 9R (2009), Carbohydr. Res., 344, 74-79.
[Li 2009b] Li, Z.F.; Li, B.; Liu, Z.G.; Wang, M.; Gu, Z.B.; Du, G.C.; Wu, J.; Chen, J. Calcium leads to further increase in glycine-enhanced extracellular secretion of recombinant alpha-cyclodextrin glycosyltransferase in Escherichia coli (2009), J. Agric. Food Chem., 57, 6231-6237.
[Kitayska 2011] Kitayska, T.; Petrova, P.; Ivanova, V.; Tonkova, A.I. Purification and properties of a new thermostable cyclodextrin glucanotransferase from Bacillus pseudalcaliphilus 8SB (2011), Appl. Biochem. Biotechnol., 165, 1285-1295.
[Costa 2012] Costa, H.; Distefano, A.J.; Marino-Buslje, C.; Hidalgo, A.; Berenguer, J.; Biscoglio de Jimenez Bonino, M.; Ferrarotti, S.A. The residue 179 is involved in product specificity of the Bacillus circulans DF 9R cyclodextrin glycosyltransferase (2012), Appl. Microbiol. Biotechnol., 94, 123-130.
[Li 2010b] Li, Z.; Li, B.; Gu, Z.; Du, G.; Wu, J.; Chen, J. Extracellular expression and biochemical characterization of alpha-cyclodextrin glycosyltransferase from Paenibacillus macerans (2010), Carbohydr. Res., 345, 886-892.
[Bautista 2012] Bautista, V.; Esclapez, J.; Perez-Pomares, F.; Martinez-Espinosa, R.M.; Camacho, M.; Bonete, M.J. Cyclodextrin glycosyltransferase: a key enzyme in the assimilation of starch by the halophilic archaeon Haloferax mediterranei (2012), Extremophiles, 16, 147-159.
[Goh 2012a] Goh, P.H.; Illias, R.M.; Goh, K.M. Rational mutagenesis of cyclodextrin glucanotransferase at the calcium binding regions for enhancement of thermostability (2012), Int. J. Mol. Sci., 13, 5307-5323.
[Kaulpiboon 2010b] Kaulpiboon, J.; Prasong, W.; Rimphanitchayakit, V.; Murakami, S.; Aoki, K.; Pongsawasdi, P. Expression and characterization of a fusion protein-containing cyclodextrin glycosyltransferase from Paenibacillus sp. A11 (2010), J. Basic Microbiol., 50, 427-435.
[Yue 2013] Yue, Y.; Liu, S.; Li, H.; Song, B.; Xie, T.; Sun, Y.; Chao, Y.; Qian, S. Crystallization and preliminary X-ray diffraction studies of Tyr167His mutant alpha-cyclodextrin glucanotransferase from Bacillus macerans (2013), Acta Crystallogr. Sect. F, 69, 1186-1189.
[Han 2013b] Han, R.; Liu, L.; Shin, H.; Chen, R.; Li, J.; Du, G.; Chen, J. Systems engineering of tyrosine 195, tyrosine 260, and glutamine 265 in cyclodextrin glycosyltransferase from Paenibacillus macerans to enhance maltodextrin specificity for 2-O-D-glucopyranosyl-L-ascorbic acid synthesis (2013), Appl. Environ. Microbiol., 79, 672-677.
[Rostinawati 2015] Rostinawati, T.; Riani, C.; Elfahmi, E.; Sumirtapura, Y.; Retnoningrum, D. Y93F substitution of cyclodextrin glucanotransferase from Bacillus sp. A2-5a and its enzyme characterization (2015), Biotechnology, 14, 181-187.
[Ara 2015] Ara, K.Z.; Lundemo, P.; Fridjonsson, O.H.; Hreggvidsson, G.O.; Adlercreutz, P.; Karlsson, E.N. A CGTase with high coupling activity using gamma-cyclodextrin isolated from a novel strain clustering under the genus Carboxydocella (2015), Glycobiology, 25, 514-523.
[Abdel-Naby 2015] Abdel-Naby, M.A.; Fouad, A.A.; El-Refai, H.A. Catalytic and thermodynamic properties of glycosylated Bacillus cereus cyclodextrin glycosyltransferase (2015), Int. J. Biol. Macromol., 76, 132-137.
[Li 2016a] Li, Z.; Huang, M.; Gu, Z.; Holler, T.P.; Cheng, L.; Hong, Y.; Li, C. Asp577 mutations enhance the catalytic efficiency of cyclodextrin glycosyltransferase from Bacillus circulans (2016), Int. J. Biol. Macromol., 83, 111-116.
[Huang 2014] Huang, M.; Li, C.; Gu, Z.; Cheng, L.; Hong, Y.; Li, Z. Mutations in cyclodextrin glycosyltransferase from Bacillus circulans enhance beta-cyclization activity and beta-cyclodextrin production (2014), J. Agric. Food Chem., 62, 11209-11214.
[Xie 2014] Xie, T.; Hou, Y.; Li, D.; Yue, Y.; Qian, S.; Chao, Y. Structural basis of a mutant Y195I alpha-cyclodextrin glycosyltransferase with switched product specificity from alpha-cyclodextrin to beta-/gamma-cyclodextrin (2014), J. Biotechnol., 182-183, 92-96.
[Chen 2015] Chen, F.; Xie, T.; Yue, Y.; Qian, S.; Chao, Y.; Pei, J. Molecular dynamic analysis of mutant Y195I alpha-cyclodextrin glycosyltransferase with switched product specificity from alpha-cyclodextrin to beta-cyclodextrin (2015), J. Mol. Model., 21, 208.
[Song 2014] Song, B.; Yue, Y.; Xie, T.; Qian, S.; Chao, Y. Mutation of tyrosine167histidine at remote substrate binding subsite -6 in alpha-cyclodextrin glycosyltransferase enhancing alpha-cyclodextrin specificity by directed evolution (2014), Mol. Biotechnol., 56, 232-239.
[Koo 2015] Koo, Y.; Lee, H.; Jeon, H.; Choi, H.; Choung, W.; Shim, J. Development and characterization of cyclodextrin glucanotransferase as a maltoheptaose-producing enzyme using site-directed mutagenesis (2015), Protein Eng. Des. Sel., 28, 531-537.
[Lee 2013] Lee, Y.; Zhou, Y.; Park, D.; Chang, J.; Choi, Y. beta-Cyclodextrin production by the cyclodextrin glucanotransferase from Paenibacillus illinoisensis ZY-08: Cloning, purification, and properties (2013), World J. Microbiol. Biotechnol., 29, 865-873.
[Wang 2017] Wang, H.; Zhou, W.; Li, H.; Rie, B.; Piao, C. Improved activity of beta-cyclodextrin glycosyltransferase from Bacillus sp. N-227 via mutagenesis of the conserved residues (2017), 3 Biotech, 7, 149 .
[Li 2017a] Li, Y.; Liu, J.; Wang, Y.; Liu, B.; Xie, X.; Jia, R.; Li, C.; Li, Z. A two-stage temperature control strategy enhances extracellular secretion of recombinant alpha-cyclodextrin glucosyltransferase in Escherichia coli (2017), AMB Express, 7, 165 .
[Han 2020] Han, R.; Ni, J.; Zhou, J.; Dong, J.; Xu, G.; Ni, Y. Engineering of cyclodextrin glycosyltransferase reveals pH-regulated mechanism of enhanced long-chain glycosylated sophoricoside specificity (2020), Appl. Environ. Microbiol., 86, e00004-20 .
[Sonnendecker 2019a] Sonnendecker, C.; Zimmermann, W. Domain shuffling of cyclodextrin glucanotransferases for tailored product specificity and thermal stability (2019), FEBS Open Bio, 9, 384-395 .
[Li 2016b] Li, Z.; Huang, M.; Gu, Z.; Holler, T.; Cheng, L.; Hong, Y.; Li, C. Asp577 mutations enhance the catalytic efficiency of cyclodextrin glycosyltransferase from Bacillus circulans (2016), Int. J. Biol. Macromol., 83, 111-116 .
[Zhang 2017] Zhang, J.; Zhang, Y.; Li, M. High-level secretion and characterization of cyclodextrin glycosyltransferase in recombinant Komagataella phaffii (2017), J. Biotechnol., 259, 126-134 .
[Han 2017] Han, R.; Ge, B.; Jiang, M.; Xu, G.; Dong, J.; Ni, Y. High production of genistein diglucoside derivative using cyclodextrin glycosyltransferase from Paenibacillus macerans (2017), J. Ind. Microbiol. Biotechnol., 44, 1343-1354 .
[Huang 2016] Huang, M.; Ren, J.; Li, C.; Gu, Z.; Hong, Y.; Cheng, L.; Li, Z. Double mutations enhance beta-cyclization activity of cyclodextrin glycosyltransferase from Bacillus circulans (2016), J. Mol. Catal. B, 133, S100-S105 .
[Sonnendecker 2017] Sonnendecker, C.; Wei, R.; Kurze, E.; Wang, J.; Oeser, T.; Zimmermann, W. Efficient extracellular recombinant production and purification of a Bacillus cyclodextrin glucanotransferase in Escherichia coli (2017), Microb. Cell Fact., 16, 87 .
[Sonnendecker 2019b] Sonnendecker, C.; Melzer, S.; Zimmermann, W. Engineered cyclodextrin glucanotransferases from Bacillus sp. G-825-6 produce large-ring cyclodextrins with high specificity (2019), MicrobiologyOpen, 8, e00757 .
[Zhang 2018] Zhang, J.; Li, M.; Zhang, Y. Enhancing the thermostability of recombinant cyclodextrin glucanotransferase via optimized stabilizer (2018), Process Biochem., 67, 64-70 .
[Castillo 2018] Castillo, J.; Caminata Landriel, S.; Sanchez Costa, M.; Taboga, O.A.; Berenguer, J.; Hidalgo, A.; Ferrarotti, S.A.; Costa, H. A single mutation in cyclodextrin glycosyltransferase from Paenibacillus barengoltzii changes cyclodextrin and maltooligosaccharides production (2018), Protein Eng. Des. Sel., 31, 399-407 .
[Li 2017b] Li, Y.; Wei, L.; Zhu, Z.; Li, S.; Wang, J.; Xin, Q.; Wang, H.; Lu, F.; Qin, H. Rational design to change product specificities and thermostability of cyclodextrin glycosyltransferase from Paenibacillus sp. (2017), RSC Adv., 7, 13726-13732 .